MNXR185879: reaction in the MetaNetX namespace

Reaction: 2 H(+) + androsta-1,4-diene-3,17-dione + 2 Reduced-ferredoxins + O2 = 9alpha-hydroxyandrosta-1,4-diene-3,17-dione + 2 Oxidized-ferredoxins + H2O
Mass and charge balanced.

The same reaction in each source database:
- ModelSEED rxn44693: O2 + 2 H+ + Androsta-1,4-diene-3,17-dione + 2 Reduced-ferredoxins = H2O + 9alpha-Hydroxyandrosta-1,4-diene-3,17-dione + 2 Oxidized-ferredoxins
